MNXR158869: Alpha-Amylase

Reaction: maltopentaose (MNXM1092277) + H2O (WATER) = alpha-maltotetraose (MNXM1104617) + D-glucose (MNXM1364061)
Mass and charge balanced.
Compounds:
- maltopentaose (MNXM1092277; chebi:62006), C30H52O26, charge 0, SMILES O=C[C@H](O)[C@@H](O)[C@H](O[C@H]1O[C@H](CO)[C@@H](O[C@H]2O[C@H](CO)[C@@H](O[C@H]3O[C@H](CO)[C@@H](O[C@H]4O[C@H](CO)[C@@H](O)[C@H](O)[C@H]4O)[C@H](O)[C@H]3O)[C@H](O)[C@H]2O)[C@H](O)[C@H]1O)[C@H](O)CO
- H2O (WATER; mnx:WATER), H2O, charge 0, SMILES [H]O[H]
- alpha-maltotetraose (MNXM1104617; chebi:61988), C24H42O21, charge 0, SMILES OC[C@H]1O[C@H](O[C@H]2[C@H](O)[C@@H](O)[C@@H](O[C@H]3[C@H](O)[C@@H](O)[C@@H](O[C@H]4[C@H](O)[C@@H](O)[C@@H](O)O[C@@H]4CO)O[C@@H]3CO)O[C@@H]2CO)[C@H](O)[C@@H](O)[C@@H]1O
- D-glucose (MNXM1364061; chebi:4167), C6H12O6, charge 0, SMILES OC[C@H]1OC(O)[C@H](O)[C@@H](O)[C@@H]1O

The same reaction in each source database:
- BiGG HMR_8577 (Alpha-Amylase): D-Glucose + Maltotetraose = H2O H2O + Maltopentaose
